Reaction: diphosphate + sn-3-O-(geranylgeranyl)glycerol 1-phosphate = sn-glycerol 1-phosphate + (2E,6E,10E)-geranylgeranyl diphosphate
Mass and charge balanced.
Compounds:
- diphosphate (MNXM11; chebi:33019), HO7P2, charge -3, SMILES [H]OP(=O)([O-])OP(=O)([O-])[O-]
- sn-3-O-(geranylgeranyl)glycerol 1-phosphate (MNXM731428; chebi:57677), C23H39O6P, charge -2, SMILES CC(C)=CCC/C(C)=C/CC/C(C)=C/CC/C(C)=C/COC[C@H](O)COP(=O)([O-])[O-]
- sn-glycerol 1-phosphate (MNXM727062; chebi:57685), C3H7O6P, charge -2, SMILES O=P([O-])([O-])OC[C@@H](O)CO
- (2E,6E,10E)-geranylgeranyl diphosphate (MNXM728266; chebi:58756), C20H33O7P2, charge -3, SMILES CC(C)=CCC/C(C)=C/CC/C(C)=C/CC/C(C)=C/COP(=O)([O-])OP(=O)([O-])[O-]

The same reaction in each source database:
- BiGG: Diphosphate + (S)-3-O-geranylgeranylglyceryl phosphate = Geranylgeranyl diphosphate C20H33O7P2 + Glycerol 1-phosphate
- KEGG: Geranylgeranyl diphosphate + sn-Glycerol 1-phosphate <=> Diphosphate + 3-(O-Geranylgeranyl)-sn-glycerol 1-phosphate
- MetaCyc: sn-glycerol 1-phosphate + geranylgeranyl diphosphate => sn-3-(O-geranylgeranyl)glycerol 1-phosphate + diphosphate
- Rhea: sn-glycerol 1-phosphate + (2E,6E,10E)-geranylgeranyl diphosphate = sn-3-O-(geranylgeranyl)glycerol 1-phosphate + diphosphate
- ModelSEED: Geranylgeranyl diphosphate + DL-Glyceryl 1-phosphate = PPi + H+ + sn-3-O-(geranylgeranyl)glyceryl 1-phosphate
- ModelSEED: Geranylgeranyl diphosphate + DL-Glyceryl 1-phosphate = PPi + H+ + sn-3-O-(Geranylgeranyl)glycerol 1-phosphate

Names: geranylgeranyl diphosphate:sn-glyceryl phosphate geranylgeranyltransferase; prenyltransferase; (S)-3-O-geranylgeranylglyceryl phosphate synthase; (S)-GGGP synthase; (S)-geranylgeranylglyceryl phosphate synthase; 2.5.1.41-RXN.c; GGGP synthase; GGGPS; geranylgeranyl diphosphate:sn-glycerol-1-phosphate geranylgeranyltransferase; geranylgeranyl-diphosphate:sn-glycerol-1-phosphate geranylgeranyltransferase; geranylgeranyl-transferase; glycerol phosphate geranylgeranyltransferase; phosphoglycerol geranylgeranyltransferase
EC numbers: 2.5.1.41 (phosphoglycerol geranylgeranyltransferase)
Source identifiers: BiGG GGGPS, KEGG R04158, MetaCyc 2.5.1.41-RXN, Rhea 23404, ModelSEED rxn17641, ModelSEED rxn39448
MetaNetX MNXR100116
